HPV (cpd23122) in ModelSEED biochemistry

formula C10H12O4, charge 0, mass 196.0; SMILES COc1cc(C(=O)CCO)ccc1O; InChIKey NXCPMSUBVRGTSE-UHFFFAOYSA-N

Synonyms: 3,4'-dihydroxy-3'-methoxy-propiophenone; 3-hydroxy-1-(4-hydroxy-3-methoxyphenyl)propan-1-one; beta-hydroxypropiovanillone

MetaCyc CPD-11873

Formed in:
- GSH + GS-HPV I <=> Oxidized glutathione + HPV (rxn21209)
Consumed in:
- HPV => GSH + GS-HPV I (rxn45028)